Organism: Brucella anthropi (strain ATCC 49188 / DSM 6882 / CCUG 24695 / JCM 21032 / LMG 3331 / NBRC 15819 / NCTC 12168 / Alc 37) (Ochrobactrum anthropi)

Sub-pathway: L-methionine from S-methyl-5-thio-alpha-D-ribose 1-phosphate
Step 1 of 6: Methylthioribose-1-phosphate isomerase, gene mtnA (Oant_4832), UniProt A6X8E9, EC 5.3.1.23
  5-(methylsulfanyl)-alpha-D-ribose 1-phosphate = 5-(methylsulfanyl)-D-ribulose 1-phosphate [RHEA:19989]
  Function: Catalyzes the interconversion of methylthioribose-1-phosphate (MTR-1-P) into methylthioribulose-1-phosphate (MTRu-1-P).
  Evidence for the pathway: by sequence model

Pathway: L-methionine biosynthesis via salvage pathway (amino-acid biosynthesis) in Brucella anthropi (strain ATCC 49188 / DSM 6882 / CCUG 24695 / JCM 21032 / LMG 3331 / NBRC 15819 / NCTC 12168 / Alc 37) (Ochrobactrum anthropi).
